Pathway: polypeptide chain elongation
Organism: Chloroflexus aurantiacus (strain ATCC 29366 / DSM 635 / J-10-fl)

Class: Protein biosynthesis

Member: Elongation factor P, gene efp (Caur_2889), UniProt A9WFA4
  Location: Cytoplasm
  Function: Involved in peptide bond synthesis. Stimulates efficient translation and peptide-bond synthesis on native or reconstituted 70S ribosomes in vitro. Probably functions indirectly by altering the affinity of the ribosome for aminoacyl-tRNA, thus increasing their reactivity as acceptors for peptidyl transferase.
  Evidence for the pathway: by sequence model
